RPS27P19 (Homo sapiens): relations recorded in Comparative Toxicogenomics Database

RPS27P19 is affected by Zinc deficiency [PMID 22171008]; dioxygen [PMID 24236059].